ikzf5 (ZFIN:ZDB-GENE-040801-209)
Organism: Danio rerio
Type: Gene Ontology causal activity model

Annotated activities:
- ikzf5 acts causally upstream of or within determination of left/right asymmetry in lateral mesoderm [PMID 23499657]
- ikzf5 acts causally upstream of or within determination of pancreatic left/right asymmetry [PMID 23499657]
- ikzf5 acts causally upstream of or within determination of intestine left/right asymmetry [PMID 23499657]
- ikzf5 acts causally upstream of or within determination of left/right symmetry [PMID 23499657]